Reaction: 5-O-phosphonato-alpha-D-ribofuranosyl diphosphate(5-) (CHEBI:58017) + quinolinate(2-) (CHEBI:29959) + 2 hydron (CHEBI:15378) => nicotinate D-ribonucleotide(2-) (CHEBI:57502) + carbon dioxide (CHEBI:16526) + diphosphate(3-) (CHEBI:33019)

Catalytic residues:
- Glu201 (Glu201 in PDB 1qpr chain A, CATH 3.20.20.70): electrostatic stabiliser, proton acceptor, proton donor
- Lys140 (Lys140 in PDB 1qpr chain A, CATH 3.20.20.70): electrostatic stabiliser, repulsive charge-charge interaction, steric role
- Arg105 (Arg105 in PDB 1qpr chain B, CATH 3.90.1170.20): electrostatic stabiliser
- Lys172 (Lys172 in PDB 1qpr chain A, CATH 3.20.20.70): electrostatic stabiliser, proton acceptor, proton donor
- Asp222 (Asp222 in PDB 1qpr chain A, CATH 3.20.20.70): electrostatic stabiliser

Mechanism proposal 1 (rating 3 of 3): Phosphoribosyl transfer has been proposed to proceed via a unimolecular nucleophilic substitution (SN1 reaction) involving an oxycarbonium-like intermediate. In a rate-limiting step, the pyrophosphate group of PRPP is protonated and cleaved to yield an oxycarbonium of ribosylphosphate. The formation of the anticipated intermediate may be facilitated by the electron-withdrawing power of the metal ions and the C3-exo pucker of the ribosyl ring. Subsequently, the nucleophilic N1 of QA combines with the oxycarbonium in a diffusion-controlled reaction to form quinolinic acid mononucleotide (QAMN) [PMID:9862811].
Step 1. Glu201 deprotonates the 3-OH of the ribose substrate.
Step 2. The ribose intermediate undergoes an elimination reaction, with concomitant deprotonation of an unidentified base, represented here as a hydronium ion.
Step 3. The nitrogen of the pyridine initiates a nucleophilic attack on the ribose in an addition reaction.
Step 4. The pyridine intermediate decarboxylates with concomitant deprotonation of Lys172. Proton transfer to nicotinamide carbon is inferred.
Step 5. The intermediate deprotonates Glu201.
Step 6. Inferred return step. Lys172 returns to its positive state via a water molecule.
Chemical components: bimolecular nucleophilic addition, intermediate terminated, inferred reaction step, overall product formed, rate-determining step, unimolecular elimination by the conjugate base, native state of enzyme is not regenerated, intermediate collapse, bond polarisation, dephosphorylation, decarboxylation, heterolysis, overall reactant used, intermediate formation, proton transfer
References: (PMID:9862811); (PMID:9016724); (PMID:20047306); (PMID:18321072)

The enzyme is nicotinate-nucleotide diphosphorylase (carboxylating) (type II) (EC 2.4.2.19), M-CSA entry 8. Reference protein: nadC (P9WJJ7) of Mycobacterium tuberculosis (strain ATCC 25618 / H37Rv).
Quinolinic acid phosphoribosyltransferase from Mycobacterium Tuberculosis (Mt-QAPRTase) is required for the de novo biosynthesis of NAD in both prokaryotes and eukaryotes (equivalent enzyme). The enzyme catalyses the reaction between quinolinic acid (QA) and 5-phosphoribosyl-1-pyrophosphate (PRPP), to yield nicotinic acid mononucleotide (NAMN), pyrophosphate and CO2, the latter resulting from decarboxylation at position 2 of the quinolinate ring. QAPRTase has been grouped with other phosphoribosyltransferases, (PRTases) that catalyse chemically similar phosphoribosyl transfer reactions using the substrate PRPP. The PRTases are involved in de novo and salvage reactions of nucleotide synthesis, as well as in histidine and tryptophan biosynthesis [PMID:9016724]. To date, crystal structures have been determined for several PRTase enzymes and all show a common 'PRTase fold' (the 'type I' fold) composed of a central beta sheet, of five beta strands, surrounded by alpha helices. The fold contains a common recognition motif of thirteen residues which is critical for PRPP binding and catalysis. However, as type II enzymes like Mt-QAPRTase lack the type I PRPP-binding motif and have TIM barrel-like structure, it becomes possible that there might be at least two different types of PRTase fold [PMID:9016724]. Despite their structural differences, it has been suggested TI and TII indeed still have the same catalytic mechanism but more work is needed to understand this fully.
